Reaction: (4Z,7Z,10Z,13Z,16Z)-docosapentaenoyl-CoA (MNXM1106061) + O2 (MNXM735438) = H2O2 (MNXM732620) + 2,4,7,10,13,16-Docosahexenoyl Coenzyme A (MNXM744692)
Mass and charge balanced.
Compounds:
- (4Z,7Z,10Z,13Z,16Z)-docosapentaenoyl-CoA (MNXM1106061; chebi:76368), C43H64N7O17P3S, charge -4, SMILES CCCCC/C=C\C/C=C\C/C=C\C/C=C\C/C=C\CCC(=O)SCCNC(=O)CCNC(=O)[C@H](O)C(C)(C)COP(=O)([O-])OP(=O)([O-])OC[C@H]1O[C@@H](N2C=NC3=C2N=CN=C3N)[C@H](O)[C@@H]1OP(=O)([O-])[O-]
- O2 (MNXM735438; chebi:15379), O2, charge 0, SMILES O=O
- H2O2 (MNXM732620; chebi:16240), H2O2, charge 0, SMILES [H]OO[H]
- 2,4,7,10,13,16-Docosahexenoyl Coenzyme A (MNXM744692; biggM:docohexcoa), C43H62N7O17P3S, charge -4, SMILES CCCCC/C=C\C/C=C\C/C=C\C/C=C\C/C=C\C=C\C(=O)SCCNC(=O)CCNC(=O)C(O)C(C)(C)COP(=O)([O-])OP(=O)([O-])OC[C@H]1O[C@@H](N2C=NC3=C(N)N=CN=C32)[C@@H](O)[C@H]1OP(=O)([O-])[O-]

The same reaction in each source database:
- BiGG: Hydrogen peroxide + 2,4,7,10,13,16-Docosahexenoyl Coenzyme A = O2 O2 + Docosa-4,7,10,13,16-pentaenoyl coenzyme A

Names: Fatty Acid Beta Oxidation (C22:5->C22:6), Peroxisomal

Source identifiers: BiGG FAOXC225C226x
MetaNetX MNXR157389
